MNXR133589: beta-lactamase

Reaction: cefoxitin(1-) + H2O = Substituted beta-amino acid
Not balanced or not checked.
Compounds:
- cefoxitin(1-) (MNXM729559; chebi:53655), C16H16N3O7S2, charge -1, SMILES CO[C@@]1(NC(=O)CC2=CC=CS2)C(=O)N2C(C(=O)[O-])=C(COC(N)=O)CS[C@@H]21
- H2O (WATER; mnx:WATER), H2O, charge 0, SMILES [H]O[H]
- Substituted beta-amino acid (MNXM740674; sabiorkM:6865)
EC numbers: 3.5.2.6 (beta-lactamase)

The same reaction in each source database:
- SABIO-RK 7967: H2O + Cefoxitin = Substituted beta-amino acid
